Pathway: heme A biosynthesis
Organism: Paramagnetospirillum magneticum (strain ATCC 700264 / AMB-1) (Magnetospirillum magneticum)

Class: Porphyrin-containing compound metabolism

Sub-pathway: heme A from heme O
Step 1 of 1: Heme A synthase, gene ctaA (amb2219), UniProt Q2W552, EC 1.17.99.9
  Fe(II)-heme o + 2 A + H2O => Fe(II)-heme a + 2 AH2 [RHEA:63388]
  Cofactors: heme b
  Location: Cell membrane; Multi-pass membrane protein
  Evidence for the pathway: by sequence model
